EC 2.4.2.1: purine-nucleoside phosphorylase (BRENDA) (part 11 of 13)
Reaction: purine deoxyribonucleoside + phosphate = purine + 2-deoxy-alpha-D-ribose 1-phosphate

Stefanic, Z.; Mikleusevic, G.; Luic, M.; Bzowska, A.; Lescic Asler, I. Structural characterization of purine nucleoside phosphorylase from human pathogen Helicobacter pylori (2017), Int. J. Biol. Macromol., 101, 518-526 .
Organisms: Helicobacter pylori
Protein: A0A0G2R4X7 (multifunctional fusion protein; clinical isolate PNP-Zg)
Reaction and mechanism: purine ribonucleoside + phosphate = purine + alpha-D-ribose 1-phosphate (molecular reaction mechanism, overview)
Natural substrates and products: 7-methylguanosine + phosphate <=> 7-methylguanine + alpha-D-ribose 1-phosphate (low activity); adenosine + phosphate <=> adenine + alpha-D-ribose 1-phosphate (very low activity); guanosine + phosphate <=> guanine + alpha-D-ribose 1-phosphate; inosine + phosphate <=> hypoxanthine + alpha-D-ribose 1-phosphate
Specific activity: 2.2 µmol/min/mg (purified recombinant enzyme, pH 7.0, 25°C, substrate adenosine); 7.5 µmol/min/mg (purified recombinant enzyme, pH 7.0, 25°C, substrate 7-methylguanosine); 80.4 µmol/min/mg (purified recombinant enzyme, pH 7.0, 25°C, substrate inosine)
Function: metabolism (the purine metabolism in Helicobacter pylori is solely dependant on the salvage pathway and one of the key enzymes in this pathway is purine nucleoside phosphorylase (PNP)); the structure of Helicobacter pylori PNP is typical for high molecular mass PNPs. Active site structure and ligand binding structure analysis, overview. The structure of Helicobacter pylori PNP-Zg represents the first reported case of a true dead-end complex of bacterial hexameric PNP bound with one of the reaction substrates, phosphate, and one of the reaction products, hypoxanthine, which is produced by the enzyme turnover during the purification procedure; physiological function (PNP is the key enzyme in the purine salvage pathway. It catalyses the reversible phosphorolytic cleavage of the glycosidic bond of purine nucleosides (and some analogues) in the presence of phosphate as a second substrate)
Subunits: homohexamer (6 * 24900, recombinant enzyme, SDS-PAGE, 6 * 25786, sequence calculation); each monomer requires a portion of other monomer for the completion of the active site. The two monomers connected by approximate two-fold symmetry in this way form a dimer, where the monomers mutually donate to the active site amino acids His4 and Arg43. Such dimers are repeated by an approximate three-fold axis that is perpendicular to the two-fold axis to complete a set of three dimers that make the whole homohexamer of PNP, secondary structure analysis, overview
Molecular weight: 142000 Da (recombinant enzyme, gel filtration); 154716 Da (sequence comparison)
pH optimum: 7 (assay at)
Temperature optimum: 25 °C (assay at)
pH stability: 2-12 (purified recombinant enzyme, 25°C, 1 h. The enzyme is stable retaining over 90% of the initial activity in the pH range 6.0-9.0 at 25°C. Stability decreases rapidly below pH 5.5 and above pH 9.5)
Thermal stability: 20-80 °C (purified recombinant enzyme, pH 7.0, 1 h. The enzyme is stable retaining over 90% of the initial activity at up to 37°C at pH 7.0, the activity is completely abolished at 60°C)
Storage: storage of the purified enzyme at 4°C for one month at 0.4 mg/ml in 100 mM Tris-HCl, pH 7.6, results in an about 50% decrease in activity
Crystal structure: purified recombinant enzyme PNP-Zg in ternary complex with hypoxanthine and phosphate molecules, obtained from three different crystallization conditions: B8 (0.2 M MgCl2, 0.1 M Tris-HCl, pH 7.0, 10 % PEG 8000 for structure HpPNP-1), A1 (0.2 M Li2SO4, 0.1 M Na acetate, pH 4.5, 50 % PEG 400 for structure HpPNP-2) and D3 (0.2 M Na chloride, 0.1 M Na/K phosphate, pH 6.2, 50% PEG 200 for structure HpPNP-3), 20°C, X-ray diffraction structure determination and analysis at 2.3-2.4 A resolution, molecular replacement using the structure of Escherichia coli PNP (PDB ID 1K9S) as template
Cloning: gene deoD, DNA and amino acid sequence determination and analysis of clinical isolate PNP-Zg encoded by a deoD gene, sequence comparisons, recombinant expression of PNP-Zg in Escherichia coli strain BL21-CodonPlus(DE3)-RIL
Purification: recombinant enzyme PNP-Zg from Escherichia coli strain BL21-CodonPlus(DE3)-RIL by formycin affinity chromatography (elution with inosine), dialysis, and gel filtration, to homogeneity
Names used: DeoD; EC592_06680 (locus name); HpPNP; PNP; PNP-Zg; purine nucleoside orthophosphate ribosyl transferase; purine nucleoside phosphorylase

Wen, Q.H.; Wang, L.H.; Zeng, X.A.; Niu, D.B.; Wang, M.S. Hydroxyl-related differences for three dietary flavonoids as inhibitors of human purine nucleoside phosphorylase (2018), Int. J. Biol. Macromol., 118, 588-598 .
Organisms: Homo sapiens
Protein: PNP (P00491)
Natural substrates and products: guanosine + phosphate <=> guanine + alpha-D-ribose 1-phosphate; inosine + phosphate <=> hypoxanthine + alpha-D-ribose 1-phosphate
Inhibitors (-): apigenin (77.4% inhibition at 0.15 mM, reversible inhibition); baicalein (72% inhibition at 0.15 mM, reversible inhibition); chrysin (5,7-dihydroxyflavone, a natural flavone found in various plant extracts, including blue passionflower, honey and propolis, etc., 38.8% inhibition at 0.15 mM, reversible inhibition); forodesine hydrochloride; the hydroxylation on position C4' of chrysin (-> apigenin) mildly decreases the binding affinities for PNP, whereas on the position C6 of chrysin (-> baicalein) it significantly increases binding affinities. The hydroxylation on position C4' and C6 greatly improves their PNP inhibitory effects. Results from molecular modeling reveal that there are two binding sites, i.e. active site (major) and tryptophan site (minor) on PNP, and the binding of these flavonoids might induce a serious conformational destabilization of PNP as a result of altering the microenvironment and morphology by flavonoids. Docking analysis of chrysin, baicalein or apigenin with PNP at 25°C, overview; ulodesine
IC50: 0.0609 mM for apigenin (pH 7.4, 37°C); 0.0894 mM for baicalein (pH 7.4, 37°C); 0.213 mM for chrysin (pH 7.4, 37°C)
KM: Michaelis-Menten kinetics
Function: metabolism (purine nucleoside phosphorylase (PNP) is a crucial enzyme that participates in the metabolism of purines in nucleoside salvage pathway); results from molecular modeling reveal that there are two binding sites, i.e. active site (major) and tryptophan site (minor) on PNP. Analysis of structure-activity relationship, computational modeling, binding structure in the active site, overview
Subunits: homohexamer
pH optimum: 7.4 (assay at)
Temperature optimum: 25-37 °C (assay at)
Names used: PNP; purine nucleoside phosphorylase

Kagami, L.P.; das Neves, G.M.; Rodrigues, R.P.; da Silva, V.B.; Eifler-Lima, V.L.; Kawano, D.F. Identification of a novel putative inhibitor of the Plasmodium falciparum purine nucleoside phosphorylase exploring the purine salvage pathway to design new antimalarial drugs (2017), Mol. Divers., 21, 677-695 .
Organisms: Plasmodium falciparum
Protein: PNP (Q8I3X4)
Natural substrates and products: 5'-methylthioinosine + phosphate <=> hypoxanthine + 5-methylthio-alpha-D-ribose 1-phosphate
Inhibitors (-): 5'-methylthio-immucillin-H (a potent and selective inhibitor of PfPNP. Imucillins are known inhibitors of PfPNP); pharmacophore-based virtual screening coupled to a consensual molecular docking approach is used to identify 59 potential PfPNP inhibitors that are predicted to be orally absorbed in a Caco-2 cell model. Superposition of the bioactive conformations of 5'-methylthioimmucillin-H (PDB ID 1Q1G) and DADMe-immucillin-G (PDB ID 3PHC). Inhibitor docking analysis, kinetics, and binding structures, overview. Molecular dynamics simulations; ZINC01463353; ZINC01636511; ZINC04892271; ZINC04983259; ZINC05182374; ZINC05499633; ZINC06374114; ZINC09159904; ZINC09933332; ZINC12088418; ZINC12372341; ZINC12676465; ZINC13759662; ZINC14180608; ZINC19665356; ZINC19747241; ZINC19747244; ZINC23991446; ZINC24115628; ZINC40512378; ZINC41653022; ZINC57143168; ZINC64028643; ZINC65882908; ZINC66695038; ZINC66707543; ZINC71829732; ZINC72344569; ZINC72344570; ZINC73134359; ZINC74125844; ZINC77226270; ZINC77232400; ZINC78322339; ZINC79152687; ZINC80662886; ZINC81706948; ZINC89468212; ZINC89468213; ZINC89470928; ZINC89471465; ZINC89472321; ZINC89472322; ZINC89472725; ZINC89509012; ZINC89802421; ZINC89803979; ZINC89866699; ZINC89940053; ZINC89974202; ZINC89975036; ZINC90007812; ZINC91430675; ZINC91430730; ZINC91431783; ZINC91805730; ZINC92524016; ZINC92609749; ZINC92611143
Function: metabolism (the enzyme is involved in the purine metabolism in Plasmodium falciparum); superposition of the bioactive conformations of 5'-methylthioimmucillin-H (PDB ID 1Q1G) and DADMe-immucillin-G (PDB ID 3PHC)
Crystal structure: analysis of the structures of MTI (PDB ID 1Q1G) and DADMe-I (PDB ID 3PHC) co-crystallized with the protein structure of PfPNP
Application: drug development (Plasmodium falciparum purine nucleoside phosphorylase (PfPNP) can be targeted for antimalarial drug design since its inhibition kills malaria parasites both in vitro and in vivo)
Names used: PfPNP; PNP; purine nucleoside phosphorylase

Stachelska-Wierzchowska, A.; Wierzchowski, J.; Gorka, M.; Bzowska, A.; Wielgus-Kutrowska, B. Tri-cyclic nucleobase analogs and their ribosides as substrates of purine-nucleoside phosphorylases II guanine and isoguanine derivatives (2019), Molecules, 24, 1493 .
Organisms: Escherichia coli
Protein: xapA (P45563)
Substrates and products: 1,N2-ethenoguanine + alpha-D-ribose 1-phosphate <=> 1,N2-ethenoguanosine + phosphate; 1,N6-etheno-isoguanine + alpha-D-ribose 1-phosphate <=> 1,N6-etheno-isoguanosine + phosphate (isoguanine is 2-hydroxy-6-aminopurine and showing a solvent-induced keto-enol tautomerism); etheno-derivatives of guanine, O6-methylguanine, and isoguanine are prepared and examined as potential substrates of purine-nucleoside phosphorylase in the reverse (synthetic) pathway. 1,N2-ethenoguanine and 1,N6-etheno-isoguanine are excellent substrates for purine-nucleoside phosphorylase (PNP) from Escherichia coli, while O6-methyl-N2,3-ethenoguanine exhibits moderate activity with this enzyme. The ribosylation reaction is fully reversible by the addition of a phosphate buffer up to a concentration of about 5 mM. The inability of the enzyme to ribosylate N2,3-ethenoguanine is not due to geometric hindrance, but rather should be ascribed to unfavorable energetic factors, in accordance with previous reports about the relative instability of the glycosidic bond in this compound. N2,3-etheno-O6-methylguanine is a poor substrate, it competitively competes with guanine in the ribosylation process, acting as quasi inhibitor of the Escherichia coli PNP. 6-Aminopurine ribosides, not possessing a mobile proton at the N1 position, do not react with trimeric forms of PNP; N2,3-etheno-O6-methylguanine + alpha-D-ribose 1-phosphate <=> N2,3-etheno-O6-methylguanosine + phosphate; N2,3-ethenoguanine + alpha-D-ribose 1-phosphate <=> N2,3-ethenoguanosine + phosphate; O6-methyl-N2,3-ethenoguanine + alpha-D-ribose 1-phosphate <=> O6-methyl-N2,3-ethenoguanosine + phosphate
Inhibitors (-): N2,3-etheno-O6-methylguanine (is a poor substrate, it competitively competes with guanine in the ribosylation process, acting as quasi inhibitor of the Escherichia coli PNP); N2,3-ethenoguanine (exhibits moderate, possibly competitive inhibition of Escherichia coli PNP)
Ki: 0.0075 mM for N2,3-etheno-O6-methylguanine (pH 7.3, 25°C); 0.038 mM for N2,3-ethenoguanine (pH 7.3, 25°C)
Function: possible tautomeric forms of 1,N6-etheno-isoguanine. The main reason for slow ribosylation and the resistance of the parent N2,3-ethenoguanine to the enzymatic ribosylation is probably unfavorable energetics
Variants: D204N (site-directed mutagenesis, the enzymatic ribosylation of 1,N6-etheno-isoguanine using Escherichia coli PNP wild-type and D204N mutant enzymes gives different products, which are identified on the basis of NMR analysis and comparison with the product of the isoguanosine reaction with chloroacetic aldehyde, which gives an essentially single compound, identified unequivocally as N9-riboside)
Subunits: trimer
pH optimum: 7.3 (assay at)
Temperature optimum: 25 °C (assay at)
Application: synthesis (important application of PNP is in chemo-enzymatic synthesis of bioactive nucleoside analogues, utilizing various types of PNP among others. This application may be extended to tricyclic nucleobase analogues, particularly to adenine, isoguanine, and guanine derivatives. In particular, N9-D-riboside of can be obtained quantitatively from 1,N2-ethenoguanine, and N9-beta-D- and N7-beta-D-ribosides of 1,N6-etheno-isoguanine as a mixture, using the Escherichia coli PNP as a biocatalyst)
Names used: PNP-II; purine-nucleoside phosphorylases II

Liu, G.; Cheng, T.; Chu, J.; Li, S.; He, B. Efficient synthesis of purine nucleoside analogs by a new trimeric purine nucleoside phosphorylase from Aneurinibacillus migulanus AM007 (2019), Molecules, 25, 100 .
Organisms: Aneurinibacillus migulanus, Aneurinibacillus migulanus AM007
Protein: A0A3G5E8S8 [Aneurinibacillus migulanus, Aneurinibacillus migulanus AM007]
Natural substrates and products: guanosine + phosphate <=> guanine + alpha-D-ribose 1-phosphate [Aneurinibacillus migulanus, Aneurinibacillus migulanus AM007]; inosine + phosphate <=> hypoxanthine + alpha-D-ribose 1-phosphate [Aneurinibacillus migulanus, Aneurinibacillus migulanus AM007]
Substrates and products: 2'-deoxyguanosine + phosphate <=> guanine + 2-deoxy-alpha-D-ribose 1-phosphate (moderate activity) [Aneurinibacillus migulanus]; 2,6-diaminopurine + alpha-D-ribose 1-phosphate <=> 2,6-diaminopurine ribonucleoside + phosphate [Aneurinibacillus migulanus]; 2-amino-6-chloropurine + alpha-D-ribose 1-phosphate <=> 2-amino-6-chloropurine ribonucleoside + phosphate [Aneurinibacillus migulanus]; 6-thioguanine + alpha-D-ribose 1-phosphate <=> 6-thioguanine ribonucleoside + phosphate [Aneurinibacillus migulanus]; adenosine + phosphate <=> adenine + alpha-D-ribose 1-phosphate (low activity) [Aneurinibacillus migulanus]; guanosine + phosphate <=> guanine + alpha-D-ribose 1-phosphate (moderate activity) [Aneurinibacillus migulanus, Aneurinibacillus migulanus AM007]; inosine + phosphate <=> hypoxanthine + alpha-D-ribose 1-phosphate (best substrate) [Aneurinibacillus migulanus, Aneurinibacillus migulanus AM007]; substrate specificity, detailed overview, no activity with 2'-deoxyadenosine [Aneurinibacillus migulanus, Aneurinibacillus migulanus AM007]
KM: 1.16 mM for guanosine (pH 8.0, 50°C, recombinant enzyme) [Aneurinibacillus migulanus]; 1.45 mM for adenosine (pH 8.0, 50°C, recombinant enzyme) [Aneurinibacillus migulanus]; 5.3 mM for Inosine (pH 8.0, 50°C, recombinant enzyme) [Aneurinibacillus migulanus]
kcat: 14.3 s-1 for adenosine (pH 8.0, 50°C, recombinant enzyme) [Aneurinibacillus migulanus]; 18400 s-1 for guanosine (pH 8.0, 50°C, recombinant enzyme) [Aneurinibacillus migulanus]; 63800 s-1 for Inosine (pH 8.0, 50°C, recombinant enzyme) [Aneurinibacillus migulanus]
kcat/KM: 9.86 mM-1 s-1 for adenosine (pH 8.0, 50°C, recombinant enzyme) [Aneurinibacillus migulanus]; 12038 mM-1 s-1 for Inosine (pH 8.0, 50°C, recombinant enzyme) [Aneurinibacillus migulanus]; 15862 mM-1 s-1 for guanosine (pH 8.0, 50°C, recombinant enzyme) [Aneurinibacillus migulanus]
Function: evolution (most PNPs are divided into trimeric PNPs and hexametric PNPs based on molecular mass, protein structure, or substrate specificity) [Aneurinibacillus migulanus]; metabolism (nucleoside phosphorylases (NPs) catalyze the reversible cleavage of the glycosidic bond of (deoxy)ribonucleosides in the presence of phosphate to generate a nucleobase and alpha-D-(deoxy)ribose-1-phosphate. NPs include pyrimidine NPs (PyNPs, EC 2.4.2.2) and purine NPs (PNPs, EC 2.4.2.1). PyNPs show substrate specificity for the phosphorolysis of pyrimidine nucleosides, while PNPs are specific for purine nucleoside substrates) [Aneurinibacillus migulanus]
Variants: a one-pot, two-enzyme mode of transglycosylation reaction is successfully constructed by combining pyrimidine nucleoside phosphorylase (BbPyNP, EC 2.4.2.2) derived from Brevibacillus borstelensis strain LK01 and Aneurinibacillus migulanus strain AM007 AmPNP for the production of purine nucleoside analogues. Conversions of 2,6-diaminopurine ribonucleoside, 2-amino-6-chloropurine ribonucleoside, and 6-thioguanine ribonucleoside synthesized still reaches over 90% on the higher concentrations of substrates (pentofuranosyl donor: purine base; 20:10 mM) with a low enzyme ratio of BbPyNP:AmPNP (2:20 microg/ml). Thus, the trimeric AmPNP is a promising biocatalyst for industrial production of purine nucleoside analogues. Method optimization and evaluation, overview [Aneurinibacillus migulanus]
Subunits: homotrimer (3 * 29000, about, recombinant His6-tagged enzyme, SDS-PAGE) [Aneurinibacillus migulanus]
Molecular weight: 87000 Da (recombinant His6-tagged enzyme, gel filtration) [Aneurinibacillus migulanus]
pH optimum: 7.5 (recombinant enzyme) [Aneurinibacillus migulanus]
pH range: 6-8 (over 80% of maximal activity within this range, recombinant enzyme) [Aneurinibacillus migulanus]
Temperature optimum: 70 °C (recombinant enzyme) [Aneurinibacillus migulanus]
Temperature range: 30-80 °C (activity range, profile overview, recombinant enzyme) [Aneurinibacillus migulanus]
pH stability: 7-9 (purified recombinant enzyme, 2 h, 60°C, completely stable) [Aneurinibacillus migulanus]
Thermal stability: 55 °C (and below, purified recombinant enzyme, 12 h, completely stable, half-life is 78.6 h) [Aneurinibacillus migulanus]; 60 °C (purified recombinant enzyme, 2 h, pH 7.0-9.0, completely stable, half-life is 37.3 h) [Aneurinibacillus migulanus]; 65 °C (purified recombinant enzyme, half-life is 6.9 h) [Aneurinibacillus migulanus]
Cloning: DNA and amino acid sequence determination and analysis, sequence comparisons and phylogenetic analysis, recombinant expression of His6-tagged enzyme in Escherichia coli strain BL21(DE3) [Aneurinibacillus migulanus]
Application: synthesis (enzyme AmPNP is an excellent biocatalyst for the industrial production of purine nucleoside analogues, biosynthesis of purine nucleoside analogues, overview) [Aneurinibacillus migulanus]
Names used: AmPNP [Aneurinibacillus migulanus]; inosine-guanosine phosphorylase (UniProt) [Aneurinibacillus migulanus]; PNP [Aneurinibacillus migulanus]; purine nucleoside phosphorylase [Aneurinibacillus migulanus]

Stachelska-Wierzchowska, A.; Wierzchowski, J.; Bzowska, A.; Wielgus-Kutrowska, B. Tricyclic nitrogen base 1,N6-ethenoadenine and its ribosides as substrates for purine-nucleoside phosphorylases spectroscopic and kinetic studies (2018), Nucleosides Nucleotides Nucleic Acids, 37, 89-101 .
Organisms: Escherichia coli
Protein: deoD (P0ABP8)
Substrates and products: 1,N6-ethenoadenine + alpha-D-ribose 1-phosphate <=> 1,N6-ethenoadenine N7-riboside + phosphate; 1,N6-ethenoadenine + alpha-D-ribose 1-phosphate <=> 1,N6-ethenoadenine N9-riboside + phosphate
Function: physiological function (PNP catalyzes a reversible phosphorolysis of the N-glycosidic bond in natural purine nucleosides, as well as inmany purine analogs, some of them displaying marked biological and pharmacological activity)
Names used: PNP

Hayat, F.; Migaud, M.E. Nicotinamide riboside-amino acid conjugates that are stable to purine nucleoside phosphorylase (2020), Org. Biomol. Chem., 18, 2877-2885 .
Organisms: Homo sapiens
Protein: PNP (P00491)
Substrates and products: the nutraceutical nicotinamide riboside (NR), an efficacious biosynthetic precursor to NAD, is readily metabolized by the purine nucleoside phosphorylase (PNP). Access to the PNP-stable versions of NR is difficult because the glycosidic bond of NR is easily cleaved. Unlike NR, NRH, the reduced form of NR, offers sufficient chemical stability to allow the successful functionalisation of the ribosyl-moiety. A series of NRH and NR derived amino acid conjugates is generated in good to excellent yields and show that O5'-esterification prevents the PNP-catalyzed phosphorolysis of these NR prodrugs, overview. Enzyme PNP catalyzes the phosphorolysis of nicotinamide riboside chloride (NR-Cl) and glycine nicotinamide riboside conjugate (Gly-NR); nicotinamide riboside + phosphate <=> nicotinamide + alpha-D-ribose 1-phosphate
Inhibitors (-): 1,5-O-bis(N-benzyloxycarbonylglycyl)-2,3-O-isopropylidene beta-D-riboside; 1-[2,3-O-isopropylidene-D-ribofuranosyl]-1,4-dihydropyridine-3-carboxamide; 3-carbamoyl-1-[2,3-O-isopropylidene-D-ribofuranosyl]pyridin-1-ium; nicotinamide 5-O-glycyl-beta-D-riboside; nicotinamide 5-O-L-isoleucyl-beta-D-riboside; nicotinamide 5-O-L-leucyl-beta-D-riboside; nicotinamide 5-O-L-methionyl-beta-D-riboside; nicotinamide 5-O-L-tryptophanyl-beta-D-riboside; nicotinamide 5-O-L-tyrosinyl-beta-D-riboside; nicotinamide 5-O-L-valyl-beta-D-riboside; reduced nicotinamide 5-O-(N-tert-butyloxycarbonyl-L-isoleucyl)-2,3-O-isopropylidene beta-D-riboside; reduced nicotinamide 5-O-(N-tert-butyloxycarbonyl-L-leucyl)-2,3-O-isopropylidene beta-D-riboside; reduced nicotinamide 5-O-(N-tert-butyloxycarbonyl-L-methionyl)-2,3-O-isopropylidene beta-D-riboside; reduced nicotinamide 5-O-(N-tert-butyloxycarbonyl-L-tyrosinyl)-2,3-O-isopropylidene beta-D-riboside; reduced nicotinamide 5-O-(N-tert-butyloxycarbonyl-L-valyl)-2,3-O-isopropylidene beta-D-riboside; reduced nicotinamide 5-O-(N-tert-butyloxycarbonylglycyl)-2,3-O-isopropylidene beta-D-riboside; reduced nicotinamide 5-O-(N1,Nalpha-bis(tert-butyloxycarbonyl)-L-tryptophanyl)-2,3-O-isopropylidene beta-D-riboside
pH optimum: 7 (assay at)
Temperature optimum: 22 °C (assay at room temperature)
Names used: PNP; purine nucleoside phosphorylase

Mahor, D.; Priyanka, A.; Prasad, G.S.; Thakur, K.G. Functional and structural characterization of purine nucleoside phosphorylase from Kluyveromyces lactis and its potential applications in reducing purine content in food (2016), PLoS ONE, 11, e0164279 .
Organisms: Kluyveromyces lactis, Kluyveromyces lactis ATCC 8585, Kluyveromyces lactis CBS 2359, Kluyveromyces lactis DSM 70799, Kluyveromyces lactis NBRC 1267, Kluyveromyces lactis NRRL Y-1140, Kluyveromyces lactis WM37
Protein: Q6CSZ6 [Kluyveromyces lactis, Kluyveromyces lactis ATCC 8585, Kluyveromyces lactis CBS 2359, Kluyveromyces lactis DSM 70799, Kluyveromyces lactis NBRC 1267, Kluyveromyces lactis NRRL Y-1140, Kluyveromyces lactis WM37]
Natural substrates and products: guanosine + phosphate <=> guanine + alpha-D-ribose 1-phosphate [Kluyveromyces lactis, Kluyveromyces lactis CBS 2359, Kluyveromyces lactis NRRL Y-1140, Kluyveromyces lactis DSM 70799, Kluyveromyces lactis WM37, Kluyveromyces lactis ATCC 8585, Kluyveromyces lactis NBRC 1267]; inosine + phosphate <=> hypoxanthine + alpha-D-ribose 1-phosphate [Kluyveromyces lactis, Kluyveromyces lactis CBS 2359, Kluyveromyces lactis NRRL Y-1140, Kluyveromyces lactis DSM 70799, Kluyveromyces lactis WM37, Kluyveromyces lactis ATCC 8585, Kluyveromyces lactis NBRC 1267]; purine ribonucleoside + phosphate <=> purine + alpha-D-ribose 1-phosphate [Kluyveromyces lactis]; xanthosine + phosphate <=> xanthine + alpha-D-ribose 1-phosphate [Kluyveromyces lactis]
Substrates and products: adenosine + phosphate <=> adenine + alpha-D-ribose 1-phosphate [Kluyveromyces lactis, Kluyveromyces lactis CBS 2359, Kluyveromyces lactis NRRL Y-1140, Kluyveromyces lactis DSM 70799, Kluyveromyces lactis WM37, Kluyveromyces lactis ATCC 8585, Kluyveromyces lactis NBRC 1267]; inosine + phosphate <=> hypoxanthine + alpha-D-ribose 1-phosphate (preferred substrate) [Kluyveromyces lactis, Kluyveromyces lactis CBS 2359, Kluyveromyces lactis NRRL Y-1140, Kluyveromyces lactis DSM 70799, Kluyveromyces lactis WM37, Kluyveromyces lactis ATCC 8585, Kluyveromyces lactis NBRC 1267]; no significant activity towards adenosine. Substrate binding structure analysis, active site structure comparisons, overview [Kluyveromyces lactis, Kluyveromyces lactis CBS 2359, Kluyveromyces lactis NRRL Y-1140, Kluyveromyces lactis DSM 70799, Kluyveromyces lactis WM37, Kluyveromyces lactis ATCC 8585, Kluyveromyces lactis NBRC 1267]
KM: 0.0103 mM for adenosine (recombinant mutant N256D, pH 7.0, 25°C) [Kluyveromyces lactis]; 0.021 mM for Inosine (recombinant wild-type enzyme, pH 7.0, 25°C) [Kluyveromyces lactis]; 0.144 mM for Inosine (recombinant mutant N256E, pH 7.0, 25°C) [Kluyveromyces lactis]; 0.222 mM for Inosine (recombinant mutant N256D, pH 7.0, 25°C) [Kluyveromyces lactis]; 0.5 mM for guanosine (recombinant wild-type enzyme, pH 7.0, 25°C) [Kluyveromyces lactis]; 0.536 mM for Xanthosine (recombinant mutant N256D, pH 7.0, 25°C) [Kluyveromyces lactis]; 0.555 mM for Xanthosine (recombinant wild-type enzyme, pH 7.0, 25°C) [Kluyveromyces lactis]; 0.842 mM for guanosine (recombinant mutant N256D, pH 7.0, 25°C) [Kluyveromyces lactis]
kcat: 10.4 s-1 for guanosine (recombinant mutant N256D, pH 7.0, 25°C) [Kluyveromyces lactis]; 16.8 s-1 for Xanthosine (recombinant wild-type enzyme, pH 7.0, 25°C) [Kluyveromyces lactis]; 22.8 s-1 for adenosine (recombinant mutant N256D, pH 7.0, 25°C) [Kluyveromyces lactis]; 23.3 s-1 for Xanthosine (recombinant mutant N256D, pH 7.0, 25°C) [Kluyveromyces lactis]; 25.1 s-1 for Inosine (recombinant mutant N256E, pH 7.0, 25°C) [Kluyveromyces lactis]; 29.7 s-1 for guanosine (recombinant wild-type enzyme, pH 7.0, 25°C) [Kluyveromyces lactis]; 34.9 s-1 for Inosine (recombinant mutant N256D, pH 7.0, 25°C) [Kluyveromyces lactis]; 43.9 s-1 for Inosine (recombinant wild-type enzyme, pH 7.0, 25°C) [Kluyveromyces lactis]
kcat/KM: 12.4 mM-1 s-1 for guanosine (recombinant mutant N256D, pH 7.0, 25°C) [Kluyveromyces lactis]; 30.3 mM-1 s-1 for Xanthosine (recombinant wild-type enzyme, pH 7.0, 25°C) [Kluyveromyces lactis]; 43.5 mM-1 s-1 for Xanthosine (recombinant mutant N256D, pH 7.0, 25°C) [Kluyveromyces lactis]; 59.4 mM-1 s-1 for guanosine (recombinant wild-type enzyme, pH 7.0, 25°C) [Kluyveromyces lactis]; 157.2 mM-1 s-1 for Inosine (recombinant mutant N256D, pH 7.0, 25°C) [Kluyveromyces lactis]; 174.3 mM-1 s-1 for Inosine (recombinant mutant N256E, pH 7.0, 25°C) [Kluyveromyces lactis]; 2090.5 mM-1 s-1 for Inosine (recombinant wild-type enzyme, pH 7.0, 25°C) [Kluyveromyces lactis]; 2213.6 mM-1 s-1 for adenosine (recombinant mutant N256D, pH 7.0, 25°C) [Kluyveromyces lactis]
Function: metabolism (purine nucleoside phosphorylase (PNP) from Kluyveromyces lactis (KlacPNP) is a key enzyme involved in the purine degradation pathway, overview) [Kluyveromyces lactis]; KlacPNP and KlacPNPN256D reduce purine content in a beer sample [Kluyveromyces lactis]
Variants: N256D (site-directed mutagenesis, mutant KlacPNPN256D accepts both 6-oxopurines and 6-aminopurines as substrates, it shows the highest activity with adenosine) [Kluyveromyces lactis]; N256E (site-directed mutagenesis, the mutant is only active with inosine, no activity with guanosine, xanthosine, and adenosine) [Kluyveromyces lactis]
Subunits: homotrimer [Kluyveromyces lactis]
Molecular weight: 105000 Da (recombinant His-tagged enzyme, gel filtration) [Kluyveromyces lactis]
pH optimum: 7 (assay at) [Kluyveromyces lactis]
Temperature optimum: 25 °C (assay at) [Kluyveromyces lactis]
Storage: purified recombinant His-tagged enzyme at 25 mg/ml is stable for months when stored at 8°C in an elution buffer containing 25 mM Tris-HCl, 100 mM NaCl, 10% glycerol, pH 7.0, up to 65% activity is retained after storage under these conditions for over 30 days [Kluyveromyces lactis]
Crystal structure: purified enzyme KlacPNP in complex with hypoxanthine, screening of recombinant N- and C-terminally His6-tagged wild-type enzyme, vapor diffusion sitting drop, mixing of 0.00125 ml of 8 mg/ml of protein in 25 mM Tris-HCl, 100 mM NaCl, pH 8.0, with 0.00125 ml of mother liquor consisting of 0.1 M sodium acetate trihydrate, pH 4.6, and 8% PEG 4000, X-ray diffraction structure determination and analysis at 1.97 A resolution, molecular replacement using the human PNP as a search template (PDB ID 3PHB) [Kluyveromyces lactis]
Cloning: sequence comparisons, recombinant expression of N- and C-terminally His6-tagged wild-type and mutant enzymes in Escherichia coli [Kluyveromyces lactis]
Purification: recombinant N- and C-terminally His6-tagged wild-type and mutant enzymes from Escherichia coli by nickel affinity chromatography, dialysis, ultrafiltration, and gel filtration [Kluyveromyces lactis]
Names used: KlacPNP [Kluyveromyces lactis]; KLLA0_C16621g (locus name) [Kluyveromyces lactis]; PNP [Kluyveromyces lactis]; purine nucleoside phosphorylase [Kluyveromyces lactis]

Harijan, R.K.; Zoi, I.; Antoniou, D.; Schwartz, S.D.; Schramm, V.L. Catalytic-site design for inverse heavy-enzyme isotope effects in human purine nucleoside phosphorylase (2017), Proc. Natl. Acad. Sci. USA, 114, 6456-6461 .
Organisms: Homo sapiens
Protein: PNP (P00491)
Natural substrates and products: guanosine + phosphate <=> guanine + alpha-D-ribose 1-phosphate
KM: steady-state Michaelis-Menten kinetics for the light- and heavy-isotope-labeled PNPs are measured for guanosine phosphorolysis, single-turnover pre-steady-state constants. Detailed isotope and kinetic analysis of wild-type an dmutant F159Y mutant enzymes, overview; 0.0341 mM for guanosine (pH 7.4, 25°C, wild-type light PNP); 0.0399 mM for guanosine (pH 7.4, 25°C, wild-type heavy PNP); 0.0542 mM for guanosine (pH 7.4, 25°C, mutant F159Y heavy PNP); 0.0564 mM for guanosine (pH 7.4, 25°C, mutant F159Y light PNP)
kcat: 7.8 s-1 for guanosine (pH 7.4, 25°C, wild-type heavy PNP); 8.3 s-1 for guanosine (pH 7.4, 25°C, mutant F159Y heavy PNP); 8.5 s-1 for guanosine (pH 7.4, 25°C, mutant F159Y light PNP); 8.7 s-1 for guanosine (pH 7.4, 25°C, wild-type light PNP)
kcat/KM: 150.7 mM-1 s-1 for guanosine (pH 7.4, 25°C, mutant F159Y light PNP); 153.1 mM-1 s-1 for guanosine (pH 7.4, 25°C, mutant F159Y heavy PNP); 195.5 mM-1 s-1 for guanosine (pH 7.4, 25°C, wild-type heavy PNP); 255.1 mM-1 s-1 for guanosine (pH 7.4, 25°C, wild-type light PNP)
Function: malfunction (human genetic deficiency of PNP impairs expansion of activated T-cells as a consequence of the accumulation of dGTP specifically in activated T-cells. An unbalanced deoxynucleotide triphosphate pool leads to apoptotic cell death in the activated T-cell population, with no effect on quiescent T-cells. The inhibition of PNP is reported to be therapeutic in T-cell lymphoma and gout disease in clinical trials); crystal structures and TPS dynamics of native and F159Y PNPs explore the catalytic-site geometry associated with these catalytic changes. Experimental validation of transition path-sampling (TPS) predictions for barrier crossing establishes the connection of rapid protein dynamics and vibrational coupling to enzymatic transition state passage; physiological function (enzyme PNP provides the only metabolic pathway for the degradation of 2'-deoxyguanosine in human cells)
Variants: F159Y (site-directed mutagenesis, pre-steadystate chemistry is reduced 32fold in mutant F159Y PNP. Pre-steady-state chemistry compares heavy and light molecular weight wild-type and mutant F159Y PNPs and finds a normal heavy-enzyme isotope effect of 1.31 for wild-type PNP and an inverse effect of 0.75 for F159Y mutant PNP. Increased isotopic mass in F159Y PNP causes more efficient transition state formation. Most heavy enzymes demonstrate normal heavy-enzyme isotope effects, and F159Y PNP is a rare example of an inverse effect)
pH optimum: 7.4 (assay at)
Temperature optimum: 25 °C (assay at)
Names used: PNP; purine nucleoside phosphorylase

Jackson, E.K.; Gillespie, D.G.; Cheng, D.; Mi, Z.; Menshikova, E.V. Characterization of the N6-etheno-bridge method to assess extracellular metabolism of adenine nucleotides detection of a possible role for purine nucleoside phosphorylase in adenosine metabolism (2020), Purinergic Signal., 16, 187-211 .
Organisms: Homo sapiens, Rattus norvegicus, Rattus norvegicus Wistar-Kyoto
Protein: PNP (P00491) [Homo sapiens]; Pnp (P85973) [Rattus norvegicus, Rattus norvegicus Wistar-Kyoto]
Natural substrates and products: in cultured cells (CFs, GMCs, PGVSMCs), isolated perfused kidneys, and in vivo, N6-etheno-adenosine is converted to N6-etheno-adenine. This reaction is abolished by 8-aminoguanine. When kidneys are not inserted into the perfusion system, N6-etheno-ATP is not metabolized. The conversions are inhibited by the PNPase inhibitor forodesine [Rattus norvegicus, Rattus norvegicus Wistar-Kyoto]
Substrates and products: 7-methyl-6-thioguanosine + phosphate <=> 7-methyl-6-thioguanine + alpha-D-ribose 1-phosphate [Homo sapiens]; inosine + phosphate <=> hypoxanthine + alpha-D-ribose 1-phosphate (complete conversion) [Homo sapiens]; the recombinant enzyme does not metabolize adenosine to adenine or N6-etheno-adenosine to N6-etheno-adenine [Homo sapiens]
Inhibitors (-): forodesine [Rattus norvegicus]
Function: N6-etheno-ATP and its downstream metabolites are devoid of pharmacological activity [Rattus norvegicus]; physiological function (PNP catalyzes a reversible phosphorolysis of the N-glycosidic bond in natural purine nucleosides, as well as inmany purine analogues, some of them displaying marked biological and pharmacological activity) [Homo sapiens, Rattus norvegicus]
Source tissue: commercial preparation (recombinant enzyme) [Homo sapiens]; fibroblast [Rattus norvegicus]; heart [Rattus norvegicus]; kidney [Rattus norvegicus]; mesangial cell [Rattus norvegicus]; vascular smooth muscle cell [Rattus norvegicus]
Subunits: monomer (the commercial recombinant enzyme is in monomeric form) [Homo sapiens]
pH optimum: 7.4 (assay at) [Homo sapiens, Rattus norvegicus]
Temperature optimum: 30 °C (assay at) [Homo sapiens, Rattus norvegicus]
Names used: PNPase [Homo sapiens, Rattus norvegicus]; purine nucleoside phosphorylase [Homo sapiens, Rattus norvegicus]